COL21A1
Organism: Homo sapiens
Identifier: Q96P44
Protein name: Collagen alpha-1(XXI) chain

Regulation collected from pathway and interaction resources:
- AR (Androgen receptor) regulates transcription of COL21A1 [HTRIdb; PMID 20610535]
- hsa-miR-29c targets the mRNA of COL21A1 [miRTarBase; PMID 21436257]

Intercellular roles and location: ecm, extracellular, intracellular, ligand, secreted